FAM126B: innate immunity interactions
Curated in InnateDB. Organism: Homo sapiens.

- APP physically associates with FAM126B (physical association). protein array, PMID 21832049